ModelSEED biochemistry: EC 7.5.2

6 reactions.

rxn05147 | D-Glucose-ABC transport | H2O [inside] + ATP [inside] + D-Glucose [outside] => ADP [inside] + Phosphate [inside] + D-Glucose [inside] + H+ [inside] | EC 7.5.2.-; dG'0 -6.3 +/- 0.1 kcal/mol (eQuilibrator); MetaCyc TRANS-RXN-320; BiGG GLCabc, GLCabcpp; Rhea 60184, 60185, 60186, 60187; also called D-glucose transport via ABC system
rxn08606 | D-glucose transport via ABC system (periplasm) | H2O [inside] + ATP [inside] + D-Glucose [outside] => ADP [inside] + Phosphate [inside] + D-Glucose [inside] + H+ [inside] | EC 7.5.2.-; dG'0 -6.3 +/- 0.1 kcal/mol (eQuilibrator); MetaCyc TRANS-RXN-320; BiGG GLCabc, GLCabcpp; Rhea 60184, 60185, 60186, 60187; also called D-Glucose-ABC transport; D-glucose transport via ABC system; obsolete duplicate of rxn05147
rxn40908 | unnamed reaction | H2O [inside] + ATP [inside] + L-ARABINOSE [outside] => ADP [inside] + Phosphate [inside] + H+ [inside] + L-ARABINOSE [inside] | EC 7.5.2.m; dG'0 -6.3 +/- 0.1 kcal/mol (eQuilibrator); MetaCyc ABC-2-RXN
rxn41181 | unnamed reaction | H2O [inside] + ATP [inside] + Teichoic-P-Gro-Glc [inside] => ADP [inside] + Phosphate [inside] + H+ [inside] + Teichoic-P-Gro-Glc [outside] | EC 7.5.2.e; dG'0 -6.3 +/- 0.1 kcal/mol (eQuilibrator); MetaCyc RXN-18028
rxn42095 | unnamed reaction | H2O [inside] + ATP [inside] + Lipooligosaccharide [inside] => ADP [inside] + Phosphate [inside] + H+ [inside] + Lipooligosaccharide [outside] | EC 7.5.2.g; dG'0 -6.3 +/- 0.1 kcal/mol (eQuilibrator); MetaCyc TRANS-RXN-236
rxn43782 | unnamed reaction | H2O [inside] + ATP [inside] + D-Xylose [outside] => ADP [inside] + Phosphate [inside] + H+ [inside] + D-Xylose [inside] | EC 7.5.2.k; dG'0 -6.3 +/- 0.1 kcal/mol (eQuilibrator); MetaCyc ABC-33-RXN; also called xylose ABC transporter